MNXR102302: Pyrroline-5-carboxylate reductase

Reaction: (S)-1-pyrroline-5-carboxylate + 2 H(+) + NADPH = L-proline + NADP(+)
Mass and charge balanced.
Compounds:
- (S)-1-pyrroline-5-carboxylate (MNXM1105060; chebi:17388), C5H6NO2, charge -1, SMILES O=C([O-])[C@@H]1CCC=N1
- H(+) (MNXM1; mnx:PROTON), H, charge 1, SMILES [H+]
- NADPH (MNXM738702; chebi:57783), C21H26N7O17P3, charge -4, SMILES NC(=O)C1=CN([C@@H]2O[C@H](COP(=O)([O-])OP(=O)([O-])OC[C@H]3O[C@@H](N4C=NC5=C4N=CN=C5N)[C@H](OP(=O)([O-])[O-])[C@@H]3O)[C@@H](O)[C@H]2O)C=CC1
- L-proline (MNXM114; chebi:60039), C5H9NO2, charge 0, SMILES O=C([O-])[C@@H]1CCC[NH2+]1
- NADP(+) (MNXM5; chebi:58349), C21H25N7O17P3, charge -3, SMILES NC(=O)C1=CC=C[N+]([C@@H]2O[C@H](COP(=O)([O-])OP(=O)([O-])OC[C@H]3O[C@@H](N4C=NC5=C4N=CN=C5N)[C@H](OP(=O)([O-])[O-])[C@@H]3O)[C@@H](O)[C@H]2O)=C1
EC numbers: 1.5.1.2 (pyrroline-5-carboxylate reductase)

The same reaction in each source database:
- BiGG ICN: Nicotinamide adenine dinucleotide phosphate + L-Proline = H+ + Nicotinamide adenine dinucleotide phosphate - reduced + Pyrroline-5-carboxylate
- BiGG P5CR (Pyrroline-5-carboxylate reductase): Nicotinamide adenine dinucleotide phosphate + L-Proline = 1-Pyrroline-5-carboxylate + 2 H+ + Nicotinamide adenine dinucleotide phosphate - reduced
- BiGG P5CR_1 (Pyrroline-5-carboxylate reductas (NADP)): Nicotinamide adenine dinucleotide phosphate + L-Proline = 1-Pyrroline-5-carboxylate + H+ + Nicotinamide adenine dinucleotide phosphate - reduced
- BiGG P5CRm (Pyrroline-5-carboxylate reductase, mitochondria): Nicotinamide adenine dinucleotide phosphate + L-Proline = 1-Pyrroline-5-carboxylate + 2 H+ + Nicotinamide adenine dinucleotide phosphate - reduced
- BiGG PRO1y (Proline oxidase (L-proline, NADP)): 1-Pyrroline-5-carboxylate + 2 H+ + Nicotinamide adenine dinucleotide phosphate - reduced = Nicotinamide adenine dinucleotide phosphate + L-Proline
- KEGG R01251 (L-proline:NADP+ 5-oxidoreductase): L-Proline + NADP+ <=> (S)-1-Pyrroline-5-carboxylate + NADPH + H+
- Rhea 14109: L-proline + NADP(+) = (S)-1-pyrroline-5-carboxylate + NADPH + 2 H(+)
- SABIO-RK 1470: L-Proline + NADP+ = H+ + NADPH + (S)-1-Pyrroline-5-carboxylate
- ModelSEED rxn00931 (L-Proline:NADP+ 5-oxidoreductase; 1-pyrroline-5-carboxylate reductase; L-proline oxidase; L-proline-NAD(P)+ 5-oxidoreductase; L-proline:NAD(P)+ 5-oxidoreductase; NADPH-L-delta1-pyrroline carboxylic acid reductase; Pyrroline-5-carboxylate reductase; R01251; proline oxidase; pyrroline-5-carboxylate reductase; pyrroline-5-carboxylatereductase): NADP + L-Proline = NADPH + 2 H+ + 1-Pyrroline-5-carboxylate
- ModelSEED rxn28114 (P5CR; 1-pyrroline-5-carboxylate reductase; L-Proline:NADP+ 5-oxidoreductase; L-proline oxidase; L-proline-NAD(P)+ 5-oxidoreductase; L-proline:NAD(P)+ 5-oxidoreductase; NADPH-L-delta1-pyrroline carboxylic acid reductase; PYRROLINECARBREDUCT-RXN.m.chlamyexp.NADP_NADPH; Pyrroline-5-carboxylate reductase; proline oxidase; pyrroline-5-carboxylate reductase; pyrroline-5-carboxylatereductase): NADP + L-Proline = NADPH + 2 H+ + 1-Pyrroline-5-carboxylate
- ModelSEED rxn33946 (Pyrroline 5 Carboxylate Reductase; JM_Cre_268): NADPH + 2 H+ + 1-Pyrroline-5-carboxylate = NADP + Proline
- ModelSEED rxn38909 (P5CR; 1-pyrroline-5-carboxylate reductase; L-Proline:NADP+ 5-oxidoreductase; L-proline oxidase; L-proline-NAD(P)+ 5-oxidoreductase; L-proline:NAD(P)+ 5-oxidoreductase; NADPH-L-delta1-pyrroline carboxylic acid reductase; PYRROLINECARBREDUCT-RXN.d.chlamyexp.NADP_NADPH; Pyrroline-5-carboxylate reductase; proline oxidase; pyrroline-5-carboxylate reductase; pyrroline-5-carboxylatereductase): NADP + L-Proline = NADPH + 2 H+ + 1-Pyrroline-5-carboxylate
- VMH P5CR: 2 h + Nicotinamide adenine dinucleotide phosphate - reduced + 1-Pyrroline-5-carboxylate => Nicotinamide adenine dinucleotide phosphate + L-proline
- VMH P5CRm: 2 h + Nicotinamide adenine dinucleotide phosphate - reduced + 1-Pyrroline-5-carboxylate => Nicotinamide adenine dinucleotide phosphate + L-proline
- VMH P5CRy: Nicotinamide adenine dinucleotide phosphate + L-proline => Nicotinamide adenine dinucleotide phosphate - reduced + 2 h + 1-Pyrroline-5-carboxylate
- VMH P5CRyr: Nicotinamide adenine dinucleotide phosphate + L-proline => Nicotinamide adenine dinucleotide phosphate - reduced + 2 h + 1-Pyrroline-5-carboxylate
